A representative example of a pathway in MetaCyc
MetaCyc: a multiorganism database of metabolic pathways and enzymes. Ron Caspi, et al. Nucleic Acids Res. 2006 Jan 1;34(Database issue):D511-D516. PMC1347490, F1

A representative example of a pathway in MetaCyc. Pathways can be displayed at varying levels of detail. This pathway display depicts an intermediate level of detail including enzymes, EC numbers, genes and chemical structures of the main compounds. Notice the brown arrows that provide hyperlinks to related upstream and downstream pathways.
